Lipoprotein biosynthesis (signal peptide cleavage) in Helicobacter pylori (strain J99 / ATCC 700824) (Campylobacter pylori J99)

Class: Protein modification

Member: Lipoprotein signal peptidase, gene lspA (jhp_0069), UniProt Q9ZMZ3, EC 3.4.23.36
  Release of signal peptides from bacterial membrane prolipoproteins. Hydrolyzes -Xaa-Yaa-Zaa-|-(S,diacylglyceryl)Cys-, in which Xaa is hydrophobic (preferably Leu), and Yaa (Ala or Ser) and Zaa (Gly or Ala) have small, neutral side chains.
  Location: Cell inner membrane; Multi-pass membrane protein
  Function: This protein specifically catalyzes the removal of signal peptides from prolipoproteins.
  Evidence for the pathway: by sequence model
